TFEB (transcription factor EB)
Homo sapiens, TRRUST v2

Content: regulatory links found by sentence-based text mining and checked by hand

Targets, direction not stated (2):
- TYRP1 (tyrosinase related protein 1): PMID 10707962
- TYR (tyrosinase): PMID 10707962
